Transport systems of one family in the Transporter Classification Database (Porters (uniporters, symporters, antiporters)).

Heterodimeric inorganic cation antiporter, UmpAB, both subunits belonging to the DUF1538 family. Genomic DNA was screened for novel Na+/H+ antiporter genes from Halomonas zhaodongensis by selection in Escherichia coli KNabc lacking three major Na+/H+ antiporters (Meng et al. 2017). Co-expression of two genes designated umpAB, encoding paired homologous unknown membrane proteins belonging to DUF1538 family, were found to confer E. coli KNabc tolerance to 0.4 M NaCl and 30 mM LiCl, and an alkaline pH resistance at 8.0. UmpAB localizes as a hetero-dimer in the cytoplasmic membrane and exhibits pH-dependent Na+(Li+, K+)/H+ antiport activity at a wide pH range of 6.5 to 9.5 with an optimal pH at 9.0. Neither UmpA nor UmpB showed homology with known single-gene or multi-gene Na+/H+ antiporters, and thus, UmpAB represents a novel two-component Na+(Li+, K+)/H+ antiporter (Meng et al. 2017).
Example: UmpAB of Halomonas zhaodongensis
Substrates: lithium(1+), sodium(1+), potassium(1+), hydron
Proteins: A0A1X9QDU5.1 - UMPB_HALZH RecName: Full=Na(+), Li(+), K(+)/H(+) antiporter subunit B; AltName: Full=Na(+) (Li(+)/K(+))/H(+) antiporter subunit B - Halomonas zhaodongensis - 7 TMS; A0A1X9QDU4.1 - UMPA_HALZH RecName: Full=Na(+), Li(+), K(+)/H(+) antiporter subunit A; AltName: Full=Na(+) (Li(+)/K(+))/H(+) antiporter subunit A - Halomonas zhaodongensis - 7 TMS

Uncharacterized DUF1538 proteins of (1) 230 aas and (2) 250 aas, both with 7 TMSs in a 3 + 4 TMS arrangement.
Example: DUF1538 proteins of Evansella cellulosilytica (Bacillus cellulosilyticus)
Proteins: E6TQK0 - Uncharacterized protein - Evansella cellulosilytica (strain ATCC 21833 / DSM 2522 / FERM P-1141 / JCM 9156 / N-4) - 7 TMS; E6TQK1 - Uncharacterized protein - Evansella cellulosilytica (strain ATCC 21833 / DSM 2522 / FERM P-1141 / JCM 9156 / N-4) - 7 TMS

Uncharacterized protein of 570 aas and 14 TMSs in a 3 + 4 + 3 + 4 TMS arrangement (GB# OUT43428). This protein (GB# OUT43428) is encoded by a gene that is one gene down from two genes encoding proteins of the MFP family (8.A.1, OUT43436 and OUT43425), clearlly indicating that this system is a solute efflux system, possibly of the ABC superfamily.
Example: UP of Pelagibacteraceae bacterium TMED13 (marine metagenome)
Protein: OUT43428.1 - MAG: hypothetical protein CBB73_06350 - Pelagibacteraceae bacterium TMED13 - 14 TMS

DUF1538 domain-containing protein of 255 aas and 7 TMSs in a 3 + 4 TMS arrangement.
Example: DUF1538 domain protein of Rhodobacteraceae bacterium
Protein: TVQ52411.1 - MAG: DUF1538 domain-containing protein - Rhodobacteraceae bacterium - 7 TMS

DUF1538 domain protein of 255 aas and 7 TMSs. This protein brings up 2.A.63.1.3 (residues 10 - 251 (TMSs 1 - 7) aligning with residues 157 - 391 aas (TMSs 4 - 9) in 2.A.63.1.3 which has 14 TMSs. It is possible that these two families are part of a superfamily, but this possibility has not yet been tested rigorously. However, if homologous, this suggests that there was a rearrangement between the two families so that TMSs 1 - 7 in this protein corresponds to TMS 4 - 10 in MnhD (P60686) in the multisubunit Mnh cation exchanger (2.A.63.1.3). The fact that both systems catalyze the same reaction also suggests that these two families are part of a superfamily.
Example: DUF1538 protein of Halomonas nanhaiensis
Substrates: inorganic cation
Protein: WP_127061773.1 - DUF1538 domain-containing protein - Halomonas nanhaiensis - 7 TMS

DUF1538 domain-containing protein of 497 aas and 14 TMSs.
Example: DUF1538 domain protein of Firmicutes bacterium
Protein: HHT85449.1 - MAG TPA: DUF1538 domain-containing protein - Firmicutes bacterium - 14 TMS

DUF1538 domain-containing protein of 230 aas and 7 TMSs.
Example: DUF1538 protein of Methanosarcina sp. MSH10X1
Protein: WP_128506080.1 - DUF1538 domain-containing protein - Methanosarcina sp. MSH10X1 - 7 TMS

DUF1538 domain-containing protein of 250 aas and 7 TMSs.
Example: DUF538 protein of Acholeplasmataceae bacterium
Protein: NLM32914.1 - MAG: DUF1538 domain-containing protein - Acholeplasmataceae bacterium - 7 TMS

Name of this entry: The Inorganic Cation (H+/Na+,Li+,K+) Antiporter (ICA) Family (TC 2.A.135).